Glycyl-glycyl-carrier-proteins (cpd36310) in ModelSEED biochemistry

formula C16H30N4O9PR2S, charge 1; SMILES *[NH2+][C@@H](COP(=O)([O-])OCC(C)(C)[C@@H](O)C(=O)NCCC(=O)NCCSC(=O)C[NH3+])C(*)=O

Synonyms: O-(S-glycylpantetheine-4'-phosphoryl)-L-serine residue; a glycyl-[glycyl-carrier protein]

MetaCyc Glycyl-glycyl-carrier-proteins; ChEBI 144951

Formed in:
- ACP + glycyl-AMP <=> AMP + Glycyl-glycyl-carrier-proteins (rxn44111)
- ATP + Glycine + ACP <=> PPi + AMP + Glycyl-glycyl-carrier-proteins (rxn46389)